STK16 (serine/threonine kinase 16)
Homo sapiens, PhosphoSitePlus kinase-substrate dataset

Notation: residue and position, then seven residues on each side, with modifiable residues in lower case

Substrates (2):
- STK16 (serine/threonine kinase 16): S197 AAQRCTIsyRAPELF in Pkinase (in vitro); Y198 AQRCTIsyRAPELFS in Pkinase (in vivo and in vitro); T185 EGSRQALtLQDWAAQ in Pkinase (in vitro)
- DRG1 (developmentally regulated GTP binding protein 1): T101 yEFTTLTtVPGVIRY in MMR_HSR1 (in vitro)
